Left side:
- 2 x 2-aminophenol: CHEBI:18112; formula C6H7NO, charge 0; SMILES Nc1ccccc1O
- A [hydrogen acceptor]: CHEBI:13193; formula R, charge 0; SMILES *
- O2 [dioxygen]: CHEBI:15379; formula O2, charge 0; SMILES O=O
Right side:
- 2-aminophenoxazin-3-one: CHEBI:17293; formula C12H8N2O2, charge 0; SMILES Nc1cc2nc3ccccc3oc-2cc1=O
- AH2 [hydrogen donor]: CHEBI:17499; formula H2R, charge 0; SMILES [H]*[H]
- 2 x H2O [water]: CHEBI:15377; formula H2O, charge 0; SMILES O
Reaction SMILES (left to right): NC1=C(O)C=CC=C1.NC1=C(O)C=CC=C1.*.O=O>>NC1=C/C2=N/C3=CC=CC=C3OC2=CC1=O.[H]*[H].[H]O[H].[H]O[H]
Status: approved, chemically balanced.

Literature: PMID:14298835, PMID:14170322, PMID:16282322

These participants make up RHEA:14681: 2 2-aminophenol + A + O2 = 2-aminophenoxazin-3-one + AH2 + 2 H2O
Cross-references: MetaCyc O-AMINOPHENOL-OXIDASE-RXN; KEGG R08762
